# Carmofur <=> 5-FU
KEGG reaction R11890

Equation
Carmofur <=> 5-FU

Compounds
5-FU (C07649, C4H3FN2O2)
Carmofur (C13252, C11H16FN3O3)

Substrate-product pairs
5-FU / Carmofur (RC01908)

Pathways
Drug metabolism - other enzymes (map00983)

Comment
incomplete reaction
P450
